AP4 adaptor complex

Organism: Homo sapiens

Subunits
AP-4 complex subunit beta-1 (AP4B1, UniProt Q9Y6B7). Subunit of novel type of clathrin- or non-clathrin-associated protein coat involved in targeting proteins from the trans-Golgi network (TGN) to the endosomal-lysosomal system.
AP-4 complex subunit epsilon-1 (AP4E1, UniProt Q9UPM8). Subunit of novel type of clathrin- or non-clathrin-associated protein coat involved in targeting proteins from the trans-Golgi network (TGN) to the endosomal-lysosomal system.
AP-4 complex subunit mu-1 (AP4M1, UniProt O00189). Component of the AP-4 complex, a novel type of clathrin- or non-clathrin-associated protein coat involved in targeting proteins from the trans-Golgi network (TGN) to the endosomal-lysosomal system. Plays a role in the intracellular trafficking of APP from the trans-Golgi network (TGN) to endosomes, and thereby inhibits amyloidogenic processing of APP.
AP-4 complex subunit sigma-1 (AP4S1, UniProt Q9Y587). Subunit of novel type of clathrin- or non-clathrin-associated protein coat involved in targeting proteins from the trans-Golgi network (TGN) to the endosomal-lysosomal system.